Automatic matches of the figure's words to Homo sapiens gene names (unchecked): ICAM1, VCAM1, CCND1, MTOR, MMP9

Caption: A schematic diagram of PHB1 and PHB2 expression in blood vessel wall cells and the possible molecular pathways in terms of adhesion of ECs and proliferation, migration, and autophagy of VSMCs
Paper: Inhibition of PHB1/PHB2 suppresses atherosclerotic plaque formation by interrupting PI3K/AKT/mTOR signaling. Mei Li, et al. PLoS One. 2025;20(4). PMC11960914, F9
Pathway figure: Schematic diagram of PHB1 and PHB2 expression in blood vessel wall cells and the possible molecular pathways in terms of adhesion of ECs and proliferation, migration, and autophagy of VSMCs
